Pathway figure: Schematic diagram of the complex inter-material pathway network
Paper: Metabolic signatures in human follicular fluid identify lysophosphatidylcholine as a predictor of follicular development. Jihong Yang, et al. Commun Biol. 2022;5:763. PMC9334733, F4

Caption: It was formed by the direct interaction of differential metabolites and differential RNAs of the human follicular fluid from follicles of different sizes based on KEGG pathway map. The profiled metabolites are shown in the pathway network, and the significantly differential metabolites are presented as mean ± standard error of the mean (SEM). The gene colored red indicates increase in small follicles when compared with large follicles; the gene colored green indicates decrease in small follicles when compared with large follicles.
